Pathway figure: Nonsense-mediated RNA decay pathway
Paper: Nonsense-mediated RNA decay: an emerging modulator of malignancy. Kun Tan, et al. Nat Rev Cancer. ;22(8):437-451. PMC11009036, F1
Possible Homo sapiens genes, matched automatically to the figure's text: SMG1, UPF3B, UPF2, MAGOH, UPF1, EIF4A3, SMG5, SMG6, SMG7

Caption: a | The two broad functions of the nonsense-mediated RNA decay (NMD) pathway. b | Simplified view of the molecular mechanism of NMD in mammals. Up-frameshift 1 (UPF1) is an RNA helicase recruited to all mRNAs that remains stably bound only to NMD target mRNAs by an unknown mechanism; thus, high UPF1 occupancy is regarded as a reliable feature of NMD target mRNAs. UPF1 also binds to UPF2, which triggers the former to undergo a conformational change that activates its RNA-helicase activity. UPF2 also binds to UPF3B, which, in turn, interacts with the exon-junction complex (EJC), a set of proteins (consisting of eukaryotic translation initiation factor 4A-III (eIF4A3), Y14 (also known as RBM8A) and MAGOH) that bind near exon–exon junctions in RNAs after they are spliced in the nucleus. EJC-bound RNAs are then transported to the cytoplasm, where accessory proteins, including the EJC protein MLN51 (also known as CASC3) are recruited. The formation of an EJC-core NMD factor complex triggers RNA decay, but other mechanisms can also elicit NMD (see ). During this chain of events, the protein kinase SMG1 phosphorylates UPF1, which is thought to commit an mRNA to degradation, since phosphorylated UPF1 binds to the RNA endonuclease SMG6, which is known to cleave NMD target mRNAs. Phosphorylated UPF1 also recruits the SMG5–SMG7 heterodimer, which interacts with decapping and deadenylating enzymes to further foster RNA decay. NMD is regulated by many factors, including eIF2α phosphorylation during cellular stress, microRNAs and specific regulatory proteins (not shown),,.
